Loss of cell pole stabilization by TipN sensitizes cells to vancomycin- and detergent-induced cell wall stress
Loss of Bacterial Cell Pole Stabilization in Caulobacter crescentus Sensitizes to Outer Membrane Stress and Peptidoglycan-Directed Antibiotics. Simon-Ulysse Vallet, et al. mBio. 2020 May-Jun;11(3):e00538-20. PMC7403779, F5

Loss of cell pole stabilization by TipN sensitizes cells to vancomycin- and detergent-induced cell wall stress. (A) Summary graphical model of the relative effects of loss of TipN and/or ChvT on sensitivity to vancomycin and sodium deoxycholate in Caulobacter crescentus. The physical interaction between TipN and the Tol-Pal complex is known from previous work (). For the purposes of this figure, ChvT is illustrated at the lateral side of the cell, but it is likely to be distributed in multiple locations around the outer membrane (). (B) The ChvIG-ChvR-ChvT signaling pathway of C. crescentus and its response to cell envelope stress. The biochemical details of the ChvR-chvT interaction and its dependence on ChvIG induced transcription of ChvR were characterized by Fröhlich et al. ().
